New Insight into the Effects of Metformin on Diabetic Retinopathy, Aging and Cancer: Nonapoptotic Cell Death, Immunosuppression, and Effects beyond the AMPK Pathway
New Insight into the Effects of Metformin on Diabetic Retinopathy, Aging and Cancer: Nonapoptotic Cell Death, Immunosuppression, and Effects beyond the AMPK Pathway. Sheng-Kai Hsu, et al. Int J Mol Sci. 2021 Sep;22(17):9453. PMC8430477, F1

The antiaging effect of metformin. (Left panel) Metformin exerts an antiaging effect by modulating protein homeostasis. Metformin can suppress protein translation (e.g., progerin) and enhance autophagy to extend longevity via AMPK-induced inhibition of mTOR activity. It impedes the translation of aging-related proteins such as progerin through a decrease in the phosphorylation of ribosomal protein S6 (rsP6), S6 kinase (S6K) and eIF4E-binding protein 1 (eIF4E-BP1). In addition, metformin initiates the dephosphorylation of ULK1 and further results in the phosphorylation of Beclin-1, which triggers autophagy. (Right panel) Metformin exerts an antiaging effect by modulating ROS. ROS serve as a double-edged sword in the modulation of the aging process. On the one hand, AMPK-induced accumulation of ROS facilitates longevity via the PRDX-2/SKN-1 axis. On the other hand, AMPK alleviates ROS accumulation and increases longevity through the Nrf2/GPx7 axis of SIRT-3.

Candidate Homo sapiens genes, from OCR of the figure and alias matching: EIF4E, MTOR, ULK1, PRDX2, GPX7, SIRT3
Candidate Mus musculus genes, from OCR of the figure and alias matching: Eif4e, Mtor, Ulk1, Prdx2, Gpx7, Sirt3
